YNCB0001W (SGD:S000006647)
GO-CAM causal activity model. Organism: Saccharomyces cerevisiae S288C.

Annotated activities:
- YNCB0001W acts in regulation of translation in response to stress [direct assay: PMID 27609601]
- YNCB0001W acts in translational elongation [curator inference: PMID 9023104]
- YNCB0001W has ribosome binding [direct assay: PMID 27609601]
- YNCB0001W has translation repressor activity [direct assay: PMID 27609601]
- YNCB0001W has triplet codon-amino acid adaptor activity [match to sequence model: PMID 9023104]
Other statements:
- YNCB0001W (located in cytosol) [curator inference: PMID 9023104]